Curated chemical-gene interactions, Comparative Toxicogenomics Database
Organism: Rattus norvegicus

The compound results in increased secretion of protein:
- Gcg (PMID 15919803)
- Lep (PMID 10780946)

Interactions in context:
- [Glucose deficiency co-treated with Galactose co-treated with the compound] results in increased expression of ATP5F1A protein (PMID 25997894)
- [Glucose deficiency co-treated with Galactose co-treated with the compound] inhibits the reaction [Doxorubicin results in decreased expression of BECN1 protein] (PMID 25997894)
- [Glucose deficiency co-treated with Galactose co-treated with the compound] inhibits the reaction [Doxorubicin results in increased activity of CASP3 protein] (PMID 25997894)
- [Glucose deficiency co-treated with Galactose co-treated with the compound] inhibits the reaction [Doxorubicin results in increased activity of CASP9 protein] (PMID 25997894)
- [Glucose deficiency co-treated with Galactose co-treated with the compound] results in increased expression of COX1 protein (PMID 25997894)
- 1-Methyl-3-isobutylxanthine promotes the reaction [the compound results in increased secretion of GCG protein] (PMID 15919803)
- Calcium affects the reaction [the compound results in increased secretion of GCG protein] (PMID 15919803)
- Colforsin promotes the reaction [the compound results in increased secretion of GCG protein] (PMID 15919803)
- INS protein inhibits the reaction [the compound results in increased secretion of GCG protein] (PMID 15919803)
- Zinc inhibits the reaction [the compound results in increased secretion of GCG protein] (PMID 15919803)
- the compound inhibits the reaction [Mercuric Chloride results in increased expression of IL4 mRNA] (PMID 11222498)
- INS1 protein promotes the reaction [the compound results in increased secretion of LEP protein] (PMID 10780946)
- [Glucose deficiency co-treated with Galactose co-treated with the compound] results in increased expression of NDUFB8 protein (PMID 25997894)
- [Glucose deficiency co-treated with Galactose co-treated with the compound] results in increased expression of TFAM protein (PMID 25997894)
- [Glucose deficiency co-treated with Galactose co-treated with the compound] inhibits the reaction [Doxorubicin results in increased expression of TP53 protein] (PMID 25997894)

Effects on cell and tissue processes:
- arsenite inhibits the reaction [the compound results in increased aerobic respiration], in Insulin-Secreting Cells, Cell Line (PMID 28956099)
- methylarsonite inhibits the reaction [the compound results in increased aerobic respiration], in Insulin-Secreting Cells, Cell Line (PMID 28956099)
- the compound results in increased aerobic respiration, in Insulin-Secreting Cells, Cell Line (PMID 28956099)
- [the compound co-treated with Deoxyglucose] promotes the reaction [15-deoxyprostaglandin J2 results in decreased ATP biosynthetic process], in Kidney Tubules, Proximal, Cells, Cultured (PMID 20307494)
- [oxyphylla A affects canonical glycolysis] which results in increased abundance of the compound, in PC12 Cells (PMID 39233265)
- the compound inhibits the reaction [4-aminophenol results in increased cell death], in Kidney Cortex (PMID 16343575)
- Clomipramine inhibits the reaction [[Lactic Acid co-treated with the compound co-treated with Palmitic Acid] results in increased cellular respiration], in Liver (PMID 37217012)
- Clomipramine inhibits the reaction [[Lactic Acid co-treated with the compound] results in increased cellular respiration], in Liver (PMID 37217012)
- [Lactic Acid co-treated with the compound co-treated with Palmitic Acid] results in increased cellular respiration, in Liver (PMID 37217012)
- [Lactic Acid co-treated with the compound] results in increased cellular respiration, in Liver (PMID 37217012)
- [Myristic Acid co-treated with the compound co-treated with malic acid co-treated with Adenosine Diphosphate] results in decreased cellular respiration, in Muscle, Skeletal, Mitochondria (PMID 31629068)
- [Myristic Acid co-treated with the compound co-treated with malic acid co-treated with Carbonyl Cyanide m-Chlorophenyl Hydrazone] results in decreased cellular respiration, in Muscle, Skeletal, Mitochondria (PMID 31629068)
- [Lactic Acid co-treated with the compound co-treated with Palmitic Acid] results in increased detection of carbon dioxide, in Liver (PMID 37217012)
- [[Lactic Acid co-treated with the compound co-treated with Palmitic Acid] results in increased detection of carbon dioxide] which results in increased abundance of Carbon Dioxide, in Liver (PMID 37217012)
- [Saccharin affects generation of precursor metabolites and energy] which results in decreased abundance of the compound, in Plasma (PMID 35588986)
- Azure A inhibits the reaction [[Lactic Acid co-treated with the compound] results in increased gluconeogenesis], in Liver (PMID 33775737)
- Clomipramine inhibits the reaction [[[Lactic Acid co-treated with the compound co-treated with Palmitic Acid] results in increased gluconeogenesis] which results in increased abundance of Glucose], in Liver (PMID 37217012)
- Clomipramine inhibits the reaction [[[Lactic Acid co-treated with the compound] results in increased gluconeogenesis] which results in increased abundance of Glucose], in Liver (PMID 37217012)
- [[Lactic Acid co-treated with the compound co-treated with Palmitic Acid] results in increased gluconeogenesis] which results in increased abundance of Glucose, in Liver (PMID 37217012)
- [Lactic Acid co-treated with the compound] results in increased gluconeogenesis, in Liver (PMID 33775737, 37217012)
- [[Lactic Acid co-treated with the compound] results in increased gluconeogenesis] which results in increased abundance of Glucose, in Liver (PMID 37217012)
- [Azure A results in increased glycolytic process] which results in increased abundance of the compound, in Liver (PMID 33775737)
- the compound inhibits the reaction [Halothane results in decreased lipid biosynthetic process], in Liver (PMID 192212)
- the compound inhibits the reaction [3,5-dichloroaniline results in decreased membrane organization], in Kidney Cortex, Cells, Cultured (PMID 26808022)
- [Triclosan affects metabolic process] which results in increased abundance of the compound, in Cecum (PMID 38052405)
- [Glucose deficiency co-treated with Galactose co-treated with the compound] results in increased mitochondrial ATP synthesis coupled electron transport, in Myoblasts, Cardiac, Cell Line (PMID 25997894)
- [[Glucose deficiency co-treated with Galactose co-treated with the compound] results in increased mitochondrial ATP synthesis coupled electron transport] which affects the susceptibility to Doxorubicin, in Myoblasts, Cardiac, Cell Line (PMID 25997894)
- Azure A promotes the reaction [[[Lactic Acid co-treated with the compound] affects oxygen transport] which results in increased uptake of Oxygen], in Liver (PMID 33775737)
- [Lactic Acid co-treated with the compound] affects oxygen transport, in Liver (PMID 33775737)
- [[Lactic Acid co-treated with the compound] affects oxygen transport] which results in increased uptake of Oxygen, in Liver (PMID 33775737)
- [Lactic Acid results in increased positive regulation of gluconeogenesis] which results in increased secretion of the compound, in Liver (PMID 24287564)
- Synephrine inhibits the reaction [[Lactic Acid results in increased positive regulation of gluconeogenesis] which results in increased secretion of the compound], in Liver (PMID 24287564)
- Calcium deficiency inhibits the reaction [[Synephrine results in increased positive regulation of glucose catabolic process to lactate via pyruvate] which results in decreased secretion of the compound], in Liver (PMID 24287564)
- Propranolol inhibits the reaction [[Synephrine results in increased positive regulation of glucose catabolic process to lactate via pyruvate] which results in decreased secretion of the compound], in Liver (PMID 24287564)
- [Synephrine results in increased positive regulation of glucose catabolic process to lactate via pyruvate] which results in decreased secretion of the compound, in Liver (PMID 24287564)
- [Glucose deficiency co-treated with Galactose co-treated with the compound] results in increased positive regulation of mitochondrial DNA replication, in Myoblasts, Cardiac, Cell Line (PMID 25997894)
- [Glucose deficiency co-treated with Galactose co-treated with the compound] results in increased positive regulation of oxygen metabolic process, in Myoblasts, Cardiac, Cell Line (PMID 25997894)
- [Chlordan results in increased pyruvate biosynthetic process] which results in increased abundance of the compound, in Sertoli Cells, Cell Line, Transformed (PMID 31704469)
- [5-hydroxypyrazinoic acid affects pyruvate metabolic process] which results in increased abundance of the compound, in Serum (PMID 28425350)
- [Alanine affects pyruvate metabolic process] which results in increased abundance of the compound, in Liver (PMID 37217012)
- [Azure A affects pyruvate metabolic process] which results in increased abundance of the compound, in Liver (PMID 33775737)
- [[Azure A co-treated with Alanine] affects pyruvate metabolic process] which results in increased abundance of the compound, in Liver (PMID 33775737)
- [[cadmium acetate results in increased abundance of Cadmium] which affects pyruvate metabolic process] which results in decreased abundance of the compound, in Testis (PMID 33404196)
- [chromium hexavalent ion affects pyruvate metabolic process] which results in decreased abundance of the compound, in Seminiferous Tubules (PMID 32679048)
- Clomipramine affects the reaction [[Alanine affects pyruvate metabolic process] which results in increased abundance of the compound], in Liver (PMID 37217012)
- Clomipramine inhibits the reaction [[Fructose affects pyruvate metabolic process] which results in increased abundance of the compound], in Liver (PMID 37217012)
- [Fructose affects pyruvate metabolic process] which results in increased abundance of the compound, in Liver (PMID 37217012)
- puerarin inhibits the reaction [[[cadmium acetate results in increased abundance of Cadmium] which affects pyruvate metabolic process] which results in decreased abundance of the compound], in Testis (PMID 33404196)
- [pyrazinoic acid affects pyruvate metabolic process] which results in increased abundance of the compound, in Serum (PMID 28425350)
- [Myristic Acid co-treated with the compound co-treated with malic acid] affects regulation of mitochondrial membrane potential, in Muscle, Skeletal, Mitochondria (PMID 31629068)
- the compound inhibits the reaction [4-aminophenol results in increased response to oxidative stress], in Kidney Cortex (PMID 16343575)

Compound: Pyruvic Acid (MeSH D019289)
